Compound: N-Acyl-L-tyrosine
KEGG compound C23152

Properties:
* Formula: C10H10NO4R

Comment:
* Generic compound in reaction hierarchy

Cross-references:
* PubChem: 528799002
